One subsystem of Smallbone2013 - Yeast metabolic model with modular rate law, merged with Pritchard 2002 (BioModels BIOMD0000000473), a genome-scale metabolic model of Saccharomyces cerevisiae S288C: 8 reactions.
The model assigns no subsystems; reactions are grouped by the KEGG pathway of their KEGG reaction, so a group may be only a fragment of its pathway.

reaction | equation | compartment | EC | gene rule | PMID
L-alanine transaminase | L-glutamate + pyruvate <-> 2-oxoglutarate + L-alanine | cell | - | - | -
aspartate transaminase | L-glutamate + oxaloacetate <-> 2-oxoglutarate + L-aspartate | cell | - | - | -
malate dehydrogenase | (S)-malate + NAD <-> NADH + oxaloacetate | cell | - | - | -
phosphoenolpyruvate carboxykinase | ATP + oxaloacetate <-> ADP + CO2 + phosphoenolpyruvate | cell | - | - | -
phosphoglycerate kinase | 1,3-bisphospho-D-glycerate + ADP <-> 3-phosphoglycerate + ATP | cell | 2.7.2.3 | - | -
ribulose 5-phosphate 3-epimerase | D-ribulose 5-phosphate <-> D-xylulose 5-phosphate | cell | - | - | -
sedoheptulose 1,7-bisphosphate D-glyceraldehyde-3-phosphate-lyase | D-erythrose 4-phosphate + dihydroxyacetone phosphate <-> sedoheptulose 1,7-bisphosphate | cell | - | - | -
sedoheptulose bisphosphatase | sedoheptulose 1,7-bisphosphate <-> sedoheptulose 7-phosphate + phosphate | cell | - | - | -

Subsystem: Carbon fixation in photosynthetic organisms